Pathway: selenocysteinyl-tRNA(Sec) biosynthesis
Organism: Helicobacter pylori (strain Shi470)

Class: Aminoacyl-tRNA biosynthesis

Sub-pathway: L-seryl-tRNA(Sec) from L-serine and tRNA(Sec)
Step 1 of 1: Serine--tRNA ligase, gene serS (HPSH_07585), UniProt B2UVM6, EC 6.1.1.11
  tRNA(Ser) + L-serine + ATP = L-seryl-tRNA(Ser) + AMP + diphosphate + H(+) [RHEA:12292]
  tRNA(Sec) + L-serine + ATP = L-seryl-tRNA(Sec) + AMP + diphosphate + H(+) [RHEA:42580]
  Location: Cytoplasm
  Function: Catalyzes the attachment of serine to tRNA(Ser). Is also able to aminoacylate tRNA(Sec) with serine, to form the misacylated tRNA L-seryl-tRNA(Sec), which will be further converted into selenocysteinyl-tRNA(Sec).
  Evidence for the pathway: by sequence model
